N-butyrylglucosamine
Rattus norvegicus, Comparative Toxicogenomics Database, MeSH C502362

N-butyrylglucosamine results in increased expression of mRNA:
- Acan, Col2a1 (PMID 15240824)
